Frustrated phagocytosis leads to Increased, secretion of proinflammatory mediators
Key event relationship 2415, AOP-Wiki
Upstream event: Frustrated phagocytosis
Downstream event: Increased, secretion of proinflammatory mediators

Part of:
- Frustrated phagocytosis leads to malignant mesothelioma (AOP 409)